MNXR143726: RXN-9148.c

Reaction: UDP (MNXM1102128) + H(+) (MNXM1) + validamycin A (MNXM732705) = validoxylamine A (MNXM13249) + UDP-alpha-D-glucose (MNXM1364019)
Mass and charge balanced.
Compounds:
- UDP (MNXM1102128; chebi:58223), C9H11N2O12P2, charge -3, SMILES O=C1C=CN([C@@H]2O[C@H](COP(=O)([O-])OP(=O)([O-])[O-])[C@@H](O)[C@H]2O)C(=O)N1
- H(+) (MNXM1; mnx:PROTON), H, charge 1, SMILES [H+]
- validamycin A (MNXM732705; chebi:90869), C20H36NO13, charge 1, SMILES OCC1=C[C@H]([NH2+][C@H]2C[C@H](CO)[C@@H](O[C@@H]3O[C@H](CO)[C@@H](O)[C@H](O)[C@H]3O)[C@H](O)[C@H]2O)[C@H](O)[C@@H](O)[C@@H]1O
- validoxylamine A (MNXM13249; chebi:111505), C14H26NO8, charge 1, SMILES OCC1=C[C@H]([NH2+][C@H]2C[C@H](CO)[C@@H](O)[C@H](O)[C@H]2O)[C@H](O)[C@@H](O)[C@@H]1O
- UDP-alpha-D-glucose (MNXM1364019; chebi:58885), C15H22N2O17P2, charge -2, SMILES O=C1C=CN([C@@H]2O[C@H](COP(=O)([O-])OP(=O)([O-])O[C@H]3O[C@H](CO)[C@@H](O)[C@H](O)[C@H]3O)[C@@H](O)[C@H]2O)C(=O)N1
EC numbers: 2.4.1.338 (validoxylamine A glucosyltransferase)

The same reaction in each source database:
- KEGG R11241: Validoxylamine A + UDP-glucose <=> Validamycin A + UDP
- MetaCyc RXN-9148: UDP-alpha-D-glucose + validoxylamine A => validamycin A + UDP + H+
- Rhea 49388: validoxylamine A + UDP-alpha-D-glucose = validamycin A + UDP + H(+)
- ModelSEED rxn25393 (RXN-9148.c): validoxylamine A + UDP-GLUCOSE = UDP + Valimon
- ModelSEED rxn37406 (RXN-9148.c.metaexp.CPD-12575): UDP-glucose + validoxylamine A = UDP + Valimon
